AMP biosynthesis via salvage pathway in Variovorax paradoxus (strain S110)

Class: Purine metabolism

Sub-pathway: AMP from ADP
Step 1 of 1: Adenylate kinase, gene adk (Vapar_2638), UniProt C5CKV9, EC 2.7.4.3
  AMP + ATP = 2 ADP [RHEA:12973]
  Location: Cytoplasm
  Function: Catalyzes the reversible transfer of the terminal phosphate group between ATP and AMP. Plays an important role in cellular energy homeostasis and in adenine nucleotide metabolism.
  Evidence for the pathway: by sequence model
